A mathematical model


Rules and equations
- d(Tr)/dt = kon * Tr * Bfree * (-1) + koff * TrB + Flow * (CinTr - Tr) / V
- d(TrB)/dt = kon * Tr * Bfree - koff * TrB
- d(C)/dt = kon * C * Bfree * (-1) + koff * CB + Flow * (Cin - C) / V
- d(CB)/dt = kon * C * Bfree - koff * CB
- Bfree = Btotal - CB - TrB * 1e-06
- kon = koff / Kd

Parameters
Tr nM; V = 1 ml; Tr0 = 1 nM; CB = 0 mM; Kd = 0.01 mM; Btotal = 4 mM; Flow = 0.1 ml/sec; Cin mM; C mM; C0 = 1 mM; TrB = 0 nM; koff = 1 1/sec
CinTr nM

Initial assignments
- C = C0
- Tr = Tr0

This is Comp1Flow.TracerBind_0 (Physiome JSim model).



MODEL NUMBER: 0110 MODEL NAME: Comp1Flow.TracerBind SHORT DESCRIPTION: Tracer and Mother solute flow past a binding site. Equilibrium upset by an added pulse of mother solute, dislodging tracer. DETAILED DESCRIPTION: One compartment model of mother solute C and tracer labeled C, called Tr, with slow binding to a binding ligand B os constant total, Btotal, and which does not leave the flowing region..Volume V is constant. Total concentration of binding ligand, Btotal = unbound B and the complex CB. Tracer and mother substance flow in and out. Concn of unbound ligand is determined by the concns of mother and tracer analytes relative to the Kd mM, which is the dissociation constant for ligand-solute binding. The purpose of this model is to demonstrate that when the concn of mother substance is raised, tracer that has been attached to a binding ligand is driven off and washed out. The function generator fgen_1 is set up to provide a constant infusion of mother substance at 1 mM to which an additional 1-second pulse is added at t = 6 seconds. The tracer infusion is constant at 1 nM through to 12 seconds. The concentrations and the Kd are chosen ao that the pulse of mother solute suddenly reduces the amount of free ligand, and competes with the tracer that is already attached, causing a transient release of tracer and a sudden diminution in the total amount of tracer present in the mixing chamber. An external detector would give a signal proportional to Tr + TrB, the total tracer present. At 12 seconds a 2 second pulse of additional tracer is added, but if at a tracer level it has no effect on the mother substance binding. Explore the influence of making this pulse large by changing "p2amplitude" for Pulse 2 in fgen_2.
Constants: Btotal = total concentration of binding ligand, mmol/ml V = Volume of compartment, ml kon = binding rate, 1/mmol*sec koff = off rate, 1/sec
Variables: C(t) = Concentration of mother analyte, mmol/ml Tr(t) = Concentration of tracer analyte, nmol/ml CB(t) = Concentration of bound mother analyte with ligand B, mmol/ml TrB(t) = Concentration of bound tracer with ligand B, nmol/ml // free Ligand [B] = [Btotal]- [CB]-[TrB]
SHORTCOMINGS/GENERAL COMMENTS: - Specific inadequacies or next level steps
KEY WORDS: Tracer, mother, analyte binding to fixed ligand, dissociation curves, Tutorial, competitive binding, dissociation and association rates, equilibrium, radioactive marker, compartment
REFERENCES: Bassingthwaighte JB and Goresky CA. Modeling in the analysis of solute and water exchange in the microvasculature. In: Handbook of Physiology. Sect. 2, The Cardiovascular System. Vol IV, The Microcirculation, edited by Renkin EM and Michel CC. Bethesda, MD: Am. Physiol. Soc., 1984, pp 549-626. ( See Permeation p.560.)
REVISION HISTORY: Original Author : J Bassingthwaighte 21jun08 Revised by JBB: 4apr11 to add tracer pulse to input function generators